EMB
Organism: Homo sapiens
Protein name: Embigin

Ligands in cell-cell communication lists:
S100A4 (Protein S100-A4): listed by ConnectomeDB2025; PMID 30041429